Reaction catalysed:
- Hydrolysis of terminal, non-reducing (2->6)-linked beta-D-fructofuranose residues in fructans

Swiss-Prot proteins (2 in 2 organisms):
- Beta vulgaris (Sugar beet): 6-FEH (Q70XE6)
- Triticum aestivum (Wheat): 6-FEH (Q2UXF7)

This is EC 3.2.1.154, fructan beta-(2,6)-fructosidase.
Other names: 6-FEH; beta-(2-6)-fructan exohydrolase; levanase
Class: Hydrolases (EC 3.-.-.-) > Glycosylases (EC 3.2.-.-) > Glycosidases, i.e. enzymes hydrolyzing O- and S-glycosyl compounds (EC 3.2.1.-)
Comments:
- Possesses one of the activities of EC 3.2.1.80.
- While the best substrates are the levan-type fructans such as 6-kestotriose (beta-D-fructofuranosyl-(2->6)-beta-D-fructofuranosyl alpha-D-glucopyranoside) and 6,6-kestotetraose (beta-D-fructofuranosyl-(2->6)-beta-D-fructofuranosyl-(2->6)-beta-D-fructofuranosyl alpha-D-glucopyranoside), some (but not all) inulin-type fructans can also be hydrolyzed, but more slowly (cf. EC 3.2.1.153).
- Sucrose, while being a very poor substrate, can substantially inhibit enzyme activity in some cases.
